One subsystem of OptFlux repository model iAL1006, a genome-scale metabolic model of an organism that the file does not name: 32 reactions and 77 genes.

reaction | equation | compartment | EC | gene rule | PMID
UDP-glucose:1,3-beta-D-glucan 3-beta-D-glucosyltransferase | UDP-glucose_C15H24N2O17P2 -> UDP_C9H14N2O12P2 + 1,3-beta-D-glucan_C6H10O5 | cytosol | 2.4.1.34 | Pc22g04100 and Pc20g00810 | -
1,3-beta-glucan glucohydrolase | H2O_H2O + 1,3-beta-D-glucan_C6H10O5 -> alpha-D-glucose_C6H12O6 | cytosol | 3.2.1.58 | Pc18g02600 | -
UDP-glucose:D-glucose-6-phosphate 1-alpha-D-glucosyltransferase | UDP-glucose_C15H24N2O17P2 + alpha-D-glucose 6-phosphate_C6H13O9P -> alpha,alpha'-trehalose 6-phosphate_C12H23O14P + UDP_C9H14N2O12P2 | cytosol | 2.4.1.15 | ((((((((Pc21g04930 and Pc18g06330) and Pc20g06250) and Pc20g06250) and Pc21g01370) and Pc24g00740) and Pc12g14360) and Pc19g00140) and Pc20g08480) and Pc22g02020 | -
trehalose-6-phosphate phosphohydrolase | H2O_H2O + alpha,alpha'-trehalose 6-phosphate_C12H23O14P -> phosphate_H3O4P + alpha,alpha-trehalose_C12H22O11 | cytosol | 3.1.3.12 | Pc20g08480 | -
glycogen phosphorylase | phosphate_H3O4P + maltotetraose_C24H42O21 -> maltotriose_C18H32O16 + alpha-D-glucose 1-phosphate_C6H13O9P | cytosol | 2.4.1.1 | Pc13g11660 | -
amylo-1,6-glucosidase | maltotriose_C18H32O16 + maltose_C12H22O11 -> maltotetraose_C24H42O21 + beta-D-glucose_C6H12O6 | cytosol | 2.4.1.25 | Pc22g22120 | -
maltose glucohydrolase | maltotriose_C18H32O16 + H2O_H2O -> alpha-D-glucose_C6H12O6 + maltose_C12H22O11 | cytosol | 3.2.1.20 | (((Pc22g07880 or Pc20g12650) or Pc21g22730) or Pc12g07810) or Pc21g23200 | -
maltose glucohydrolase | H2O_H2O + maltose_C12H22O11 -> 2 alpha-D-glucose_C6H12O6 | cytosol | 3.2.1.20 | (((Pc22g07880 or Pc20g12650) or Pc21g22730) or Pc12g07810) or Pc21g23200 | -
maltose alpha-D-glucosylmutase | alpha,alpha-trehalose_C12H22O11 <-> maltose_C12H22O11 | cytosol | 5.4.99.16 | Pc18g00270 | -
alpha,alpha-trehalose glucohydrolase | H2O_H2O + alpha,alpha-trehalose_C12H22O11 -> 2 D-glucose_C6H12O6 | cytosol | 3.2.1.28 | Pc22g03670 | -
D-xylose xylohydrolase | H2O_H2O + xylans_C5H8O4 -> D-xylose_C5H10O5 | cytosol | 3.2.1.37 | Pc20g09380 | -
cellobiose dehydrogenase | cellobiono-1,5-lactone_C12H20O11 <-> O2_O2 + cellobiose_C12H22O11 | extracellular | 1.1.99.18 | Pc20g04990 | -
beta-glucosidase | cellobiose_C12H22O11 + H2O_H2O -> 2 beta-D-glucose_C6H12O6 | extracellular | 3.2.1.21 | ((Pc20g10170 or Pc18g01940) or Pc12g03630) or Pc12g13450 | -
endoglucanase | cellobiose_C12H22O11 -> 2 1,3-beta-D-glucan_C6H10O5 + H2O_H2O | extracellular | 3.2.1.4 | (((((Pc13g13110 or Pc16g06060) or Pc13g07400) or Pc12g13610) or Pc22g19230) or Pc20g01940) or Pc18g06080 | -
1,3-beta-glucan glucohydrolase | 1,3-beta-D-glucan_C6H10O5 + H2O_H2O -> alpha-D-glucose_C6H12O6 | extracellular | 3.2.1.58 | Pc12g07940 | -
maltose glucohydrolase | maltose_C12H22O11 + H2O_H2O -> 2 alpha-D-glucose_C6H12O6 | extracellular | 3.2.1.20 | ((Pc12g00950 or Pc20g09580) or Pc22g12350) or Pc21g13670 | -
alpha,alpha-trehalose glucohydrolase | alpha,alpha-trehalose_C12H22O11 + H2O_H2O -> 2 D-glucose_C6H12O6 | extracellular | 3.2.1.28 | Pc16g11870 | -
sucrose alpha-glucohydrolase | sucrose_C12H22O11 + H2O_H2O -> alpha-D-glucose_C6H12O6 + D-fructose_C6H12O6 | extracellular | 3.2.1.26 | Pc16g10410 or Pc21g14720 | -
D-xylose xylohydrolase | xylans_C5H8O4 + H2O_H2O -> D-xylose_C5H10O5 | extracellular | 3.2.1.37 | ((Pc21g23540 or Pc22g00820) or Pc20g07020) or Pc12g01520 | -
1,4-alpha-D-glucan glucohydrolase | starch_C6H10O5 + H2O_H2O -> alpha-D-glucose_C6H12O6 | extracellular | 3.2.1.3 | (((Pc16g00620 or Pc22g01850) or Pc16g00630) or Pc16g06140) or Pc21g10550 | -
1,4-alpha-D-glucan glucohydrolase | glycogen_C6H10O5 + H2O_H2O -> alpha-D-glucose_C6H12O6 | extracellular | 3.2.1.3 | (((Pc16g00620 or Pc22g01850) or Pc16g00630) or Pc16g06140) or Pc21g10550 | -
beta-mannosidase | mannans_C6H10O5 + H2O_H2O -> D-mannose_C6H12O6 | extracellular | 3.2.1.25 | Pc06g00600 or Pc22g14540 | -
cellobiose dehydrogenase | cellobiono-1,5-lactone_C12H20O11 <-> O2_O2 + cellobiose_C12H22O11 | cytosol | 1.1.99.18 | Pc20g15200 | -
beta-glucosidase | H2O_H2O + cellobiose_C12H22O11 -> 2 beta-D-glucose_C6H12O6 | cytosol | 3.2.1.21 | (((((((Pc22g24240 or Pc22g15340) or Pc22g14710) or Pc21g18230) or Pc20g13530) or Pc16g13830) or Pc12g11110) or Pc13g09130) or Pc16g03090 | -
cellulose 1,4-beta-cellobiosidase | 6 cellulose_C6H10O5 -> 2 D-glucose_C6H12O6 + 2 cellobiose_C12H22O11 | extracellular | 3.2.1.91 | (Pc20g01970 or Pc18g05490) or Pc16g05630 | -
endoglucanase | cellulose_C6H10O5 -> 1,3-beta-D-glucan_C6H10O5 | extracellular | 3.2.1.4 | (((((Pc13g13110 or Pc16g06060) or Pc13g07400) or Pc12g13610) or Pc22g19230) or Pc20g01940) or Pc18g06080 | -
1,4-alpha-D-glucan glucanohydrolase | H2O_H2O + starch_C6H10O5 -> alpha-D-glucose_C6H12O6 | cytosol | 3.2.1.1 | (((((Pc06g01090 or Pc22g12340) or Pc21g10550) or Pc16g06140) or Pc16g06150) or Pc12g06430) or Pc16g00630 | -
mannosyl-oligosaccharide 1,2-alpha-mannosidase | H2O_H2O + mannans_C6H10O5 -> D-mannose_C6H12O6 | cytosol | 3.2.1.113 | Pc16g14170 or Pc14g01760 | -
poly(1,4-alpha-D-galacturonide) galacturonohydrolase | pectate_C6H8O7 -> D-galacturonate_C6H10O7 | extracellular | 3.2.1.67 | Pc18g05470 or Pc22g20290 | -
glycogen synthase | glycogenin_C10H10N2O3R2 + UDP-glucose_C15H24N2O17P2 -> alpha-D-glucosylglycogenin_C16H20N2O8R2 + UDP_C9H14N2O12P2 | cytosol | 2.4.1.11 | Pc21g15690 and Pc18g02120 | -
1,4-alpha-glucan branching enzyme | alpha-D-glucosylglycogenin_C16H20N2O8R2 -> glycogenin_C10H10N2O3R2 + glycogen_C6H10O5 | cytosol | 2.4.1.18 | Pc21g10060 | -
alpha-amylase | H2O_H2O + glycogen_C6H10O5 -> alpha-D-glucose_C6H12O6 | cytosol | 3.2.1.1 | (((((Pc06g01090 or Pc22g12340) or Pc21g10550) or Pc16g06140) or Pc16g06150) or Pc12g06430) or Pc16g00630 | -

Genes: Pc12g00950, Pc20g09580, Pc22g12350, Pc21g13670, Pc22g07880, Pc20g12650, Pc21g22730, Pc12g07810, Pc21g23200, Pc22g04100, Pc20g00810, Pc20g08480, Pc21g04930, Pc18g06330, Pc20g06250, Pc21g01370, Pc24g00740, Pc12g14360, Pc19g00140, Pc22g02020, Pc16g11870, Pc22g03670, Pc16g10410, Pc21g14720, Pc21g23540, Pc22g00820, Pc20g07020, Pc12g01520, Pc18g00270, Pc20g09380, Pc20g04990, Pc16g00620, Pc22g01850, Pc16g00630, Pc16g06140, Pc21g10550, Pc21g15690, Pc18g02120, Pc20g15200, Pc22g24240, Pc22g15340, Pc22g14710, Pc21g18230, Pc20g13530, Pc16g13830, Pc12g11110, Pc13g09130, Pc16g03090, Pc20g10170, Pc18g01940, Pc12g03630, Pc12g13450, Pc13g13110, Pc16g06060, Pc13g07400, Pc12g13610, Pc22g19230, Pc20g01940, Pc18g06080, Pc20g01970, Pc18g05490, Pc16g05630, Pc21g10060, Pc06g01090, Pc22g12340, Pc16g06150, Pc12g06430, Pc16g14170, Pc14g01760, Pc06g00600, Pc22g14540, Pc22g22120, Pc18g05470, Pc22g20290, Pc18g02600, Pc12g07940, Pc13g11660

Subsystem: Starch and sucrose metabolism